PreQ0/PreQ1 in Methanothermobacter marburgensis str. Marburg
Subsystem of Casini2022 - Methanothermobacter marburgensis Marburg (BioModels MODEL2211290003), a genome-scale metabolic model of Methanothermobacter marburgensis str. Marburg. It holds 5 reactions and 5 genes.

- Guanosine 5'-triphosphate + water → 7,8-Dihydroneopterin 3'-triphosphate, 2-Amino-4-hydroxy-6-(erythro-1,2,3-trihydroxypropyl)dihydropteridine triphosphate, 6-(L-erythro-1,2-Dihydroxypropyl 3-triphosphate)-7,8-dihydropterin + formate + 2 Intracellular proton, H+_c in the cytosol. MptA (FolE): GTP cyclohydrolase I (EC 3.5.4.16), encoded by ISG34_07765. KEGG R00424.
- 7,8-Dihydroneopterin 3'-triphosphate, 2-Amino-4-hydroxy-6-(erythro-1,2,3-trihydroxypropyl)dihydropteridine triphosphate, 6-(L-erythro-1,2-Dihydroxypropyl 3-triphosphate)-7,8-dihydropterin + water ⇌ Acetaldehyde + 6-Carboxy-5,6,7,8-tetrahydropterin, 6-Carboxytetrahydropterin + Intracellular proton, H+_c + Inorganic triphosphate in the cytosol. QueD: 6-carboxy-5,6,7,8-tetrahydropterin synthase (EC 4.1.2.50), encoded by ISG34_07950. KEGG R09959.
- 6-Carboxy-5,6,7,8-tetrahydropterin, 6-Carboxytetrahydropterin + Intracellular proton, H+_c ⇌ 7-Carboxy-7-carbaguanine, 7-Carboxy-7-deazaguanine + Ammonia in the cytosol. QueE: 7-deaza-7-carboxyguanine synthase (EC 4.3.99.3), encoded by ISG34_07945. KEGG R10002.
- ATP + 7-Carboxy-7-carbaguanine, 7-Carboxy-7-deazaguanine + Ammonia → ADP + Intracellular proton, H+_c + water + Phosphate + 7-Cyano-7-carbaguanine, 7-Cyano-7-deazaguanine (queuosine) in the cytosol. QueC: 7-cyano-7-carbaguanine synthase (EC 6.3.4.20), encoded by ISG34_07365. KEGG R09978.
- 7-Cyano-7-carbaguanine, 7-Cyano-7-deazaguanine (queuosine) + L-Glutamine + water ⇌ 7-aminomethyl-7-deazaguanine (archaeosine) + L-Glutamate in the cytosol. Sum reaction from PreQ0 to PreQ1 (without tRNA) (EC 2.4.2.48), encoded by ISG34_03130. KEGG R10209.

Genes: ISG34_07765, ISG34_07950, ISG34_07945, ISG34_07365, ISG34_03130